# C1a-C1x:*-O2x:C2y-C2y; C1x-C1y:*-O2x:C1z+C5x-C1z+C5x
KEGG reaction class RC01527 (atom-type changes at the reaction centre, the different atoms and the matched atoms)

Substrate-product pairs:
* 6,8a-Seco-6,8a-deoxy-5-oxoavermectin ''2b'' aglycone / 5-Oxoavermectin ''2b'' aglycone
* 6,8a-Seco-6,8a-deoxy-5-oxoavermectin ''1b'' aglycone / 5-Oxoavermectin ''1b'' aglycone
* 6,8a-Seco-6,8a-deoxy-5-oxoavermectin ''2a'' aglycone / 5-Oxoavermectin ''2a'' aglycone
* 6,8a-Seco-6,8a-deoxy-5-oxoavermectin ''1a'' aglycone / 5-Oxoavermectin ''1a'' aglycone

Reactions:
* 6,8a-Seco-6,8a-deoxy-5-oxoavermectin ''2a'' aglycone + NADPH + Oxygen <=> 5-Oxoavermectin ''2a'' aglycone + NADP+ + H2O (R06465)
* 6,8a-Seco-6,8a-deoxy-5-oxoavermectin ''1a'' aglycone + NADPH + Oxygen <=> 5-Oxoavermectin ''1a'' aglycone + NADP+ + H2O (R06467)
* 6,8a-Seco-6,8a-deoxy-5-oxoavermectin ''2b'' aglycone + NADPH + Oxygen <=> 5-Oxoavermectin ''2b'' aglycone + NADP+ + H2O (R06468)
* 6,8a-Seco-6,8a-deoxy-5-oxoavermectin ''1b'' aglycone + NADPH + Oxygen <=> 5-Oxoavermectin ''1b'' aglycone + NADP+ + H2O (R06470)

Pathways:
* Metabolic pathways (rn01100)
* Biosynthesis of secondary metabolites (rn01110)

Orthologs:
* cytochrome P450 hydroxylase [EC:1.14.-.-] (K14372)
